MNXR168712: reaction in the MetaNetX namespace

Reaction: 1,2-dihexadecanoyl-sn-glycero-3-phospho-(1D-myo-inositol-3,5-bisphosphate) (MNXM146033) + H2O (WATER) = 1,2-dihexadecanoyl-sn-glycero-3-phospho-(1D-myo-inositol-5-phosphate) (MNXM146752) + phosphate (MNXM9)
Mass and charge balanced.
Compounds:
- 1,2-dihexadecanoyl-sn-glycero-3-phospho-(1D-myo-inositol-3,5-bisphosphate) (MNXM146033; chebi:78994), C41H76O19P3, charge -5, SMILES CCCCCCCCCCCCCCCC(=O)OC[C@H](COP(=O)([O-])O[C@@H]1[C@H](O)[C@H](OP(=O)([O-])[O-])[C@@H](O)[C@H](OP(=O)([O-])[O-])[C@H]1O)OC(=O)CCCCCCCCCCCCCCC
- H2O (WATER; mnx:WATER), H2O, charge 0, SMILES [H]O[H]
- 1,2-dihexadecanoyl-sn-glycero-3-phospho-(1D-myo-inositol-5-phosphate) (MNXM146752; chebi:84968), C41H77O16P2, charge -3, SMILES CCCCCCCCCCCCCCCC(=O)OC[C@H](COP(=O)([O-])O[C@H]1[C@H](O)[C@@H](OP(=O)([O-])[O-])[C@H](O)[C@@H](O)[C@H]1O)OC(=O)CCCCCCCCCCCCCCC
- phosphate (MNXM9; chebi:43474), HO4P, charge -2, SMILES [H]OP(=O)([O-])[O-]

The same reaction in each source database:
- Rhea 45636: 1,2-dihexadecanoyl-sn-glycero-3-phospho-(1D-myo-inositol-3,5-bisphosphate) + H2O = 1,2-dihexadecanoyl-sn-glycero-3-phospho-(1D-myo-inositol-5-phosphate) + phosphate
